# mmu-miR-3082-5p

Organism: Mus musculus
Source: miRTarBase
Content: experimentally tested microRNA to target interactions; genes are those of the organism named

Weak evidence from HITS-CLIP, PMID 19536157 (5):
- Il17ra (interleukin 17 receptor A)
- Dusp18 (dual specificity phosphatase 18)
- Mapk1ip1l (mitogen-activated protein kinase 1 interacting protein 1-like)
- Slc41a3 (solute carrier family 41, member 3)
- Selenot (selenoprotein T)

Weak evidence from HITS-CLIP, PMID 21258322 (168):
2010315B03Rik, 2810021J22Rik, 6030458C11Rik, 9330159F19Rik, Abi2, Acer1, Aco1, Afap1, Agl, Ajuba, Akap5, Akap8, Armc2, Bach2, Bcs1l, Birc5, Bpnt1, Bysl, Ca9, Cbfa2t2, Ccdc127, Cdk7, Cdnf, Cdr2l, Cep68,
Cep97, Cflar, Commd8, Crkl, Cts8, Cwc25, Cyb5d2, Cybrd1, D17H6S53E, Dars2, Ddhd2, Decr2, Dennd6a, Dhx37, Dll3, Dnase2a, Dusp3, Dusp9, Dynll1, Emc1, Ercc6, Exosc4, Fam227a, Fitm2, Fnbp1,
Foxl1, Fzd7, Gcnt3, Gdpgp1, Gfpt1, Gje1, Gngt1, Gnl3l, Gpr68, Gtpbp3, Hacd3, Hnrnpab, Iba57, Ifnar1, Ift56, Inpp5e, Irak2, Isg20l2, Kif24, Kl, Klhl41, Knop1, Ldlrad2, Lix1, Lrrc19,
Lrrc58, Luc7l2, Man2a2, Map3k20, Mbd4, Mcc, Mdc1, Mga, Mmp25, Mrgprb1, Mroh1, Mrpl11, Mrpl17, Mrpl40, Nip7, Nmrk2, Ntf5, Nucleolin, Nup214, Orai3, Orc4, Ostf1, Pafah1b2, Parp11, Pcdhb13,
Pclaf, Pex13, Piga, Pigv, Plek, Pmaip1, Pnpla3, Pphln1, Prdx1, Prss22, Psmb11, Ptk6, Ptpn2, Pycr1, Rad1, Rbm34, Rmi2, Rnd1, Rrp36, Samd8, Sc5d, Sec22c, Senp5, Serpina1a, Sfn,
Siral2, Six4, Slc15a1, Slc25a51, Slc27a1, Slc35e2, Slc47a1, Slc6a20b, Smad9, Smco1, Sod2, Spib, Ston2, Stx17, Syt15, Tapbp, Tars2, Tbl1xr1, Tex9, Tfcp2, Thap2, Tln2, Tmbim1, Tmem278, Tmx4,
Tnfaip6, Trim36, Trmt10a, Tspyl1, Ttc5, Tube1, Ubac1, Ubn2, Vsig10, Xrcc2, Zbtb8a, Zdhhc3, Zfp345, Zfp799, Zfp830, Zfp970, Zfp971, Zmat3

Weak evidence from HITS-CLIP, PMID 23142080 (3):
- Itsn1 (intersectin 1 (SH3 domain protein 1A))
- Fam81a (family with sequence similarity 81, member A)
- Ppp1r3a (protein phosphatase 1, regulatory subunit 3A)

Weak evidence from HITS-CLIP, PMID 23597149 (4):
Cbln3, Cd93, Cimip3, Paxip1

Weak evidence from HITS-CLIP, PMID 25083871 (27):
Entpd5, Ctsa, Zfp963, Ccdc157, Or5m3b, Zc3hav1l, Fadd, Reep3, Rps3, Ptpn3, Snhg11, Nsl1, Rchy1, Slc35e1, Nrp2, Tstd2, Hs3st3b1, Zbtb6, Cd55, Ssr1, Polr3gl, Arhgap19, Irgm2, Cyp2e1, Lrrc4b,
Sema3e, Kif1b
